A biosynthetic gene cluster
Organism: Streptomyces sp. NCIB 11649 (NCBI taxon 1756463)
Biosynthetic class: PKS
Locus: KT327068.1
Annotation: completeness unknown, quality questionable.

Genes, in cluster order
- cycA (ALP32041.1; 318 aa, + strand): CycA. predicted role: regulatory
- cycB (ALP32042.1; 2138 aa, - strand): CycB. predicted role: biosynthetic; domain order PKS_Docking_Nterm - PKS_KS(Modular-KS) - PKS_AT - PKS_DH - PKS_KR - ACP - TD
- cycC (ALP32043.1; 3713 aa, - strand): CycC. predicted role: biosynthetic; domain order PKS_AT - PKS_DH - PKS_ER - PKS_KR - ACP - PKS_KS(Modular-KS) - PKS_AT - PKS_DH - PKS_KR - PKS_PP - PKS_Docking_Cterm
- cycD (ALP32044.1; 223 aa, - strand): CycD. predicted role: biosynthetic, additional; domain order PKS_Docking_Nterm
- cycE (ALP32045.1; 3591 aa, - strand): CycE. predicted role: biosynthetic; domain order PKS_Docking_Nterm - PKS_KS(Modular-KS) - PKS_AT - PKS_DH - PKS_KR - ACP - PKS_KS(Modular-KS) - PKS_AT - PKS_DH - PKS_KR - ACP - PKS_Docking_Cterm
- cycF (ALP32046.1; 2594 aa, - strand): CycF. predicted role: biosynthetic; domain order PKS_AT - ACP - PKS_KS(Modular-KS) - PKS_AT - PKS_DH - PKS_KR - PKS_PP - PKS_Docking_Cterm
- cycG (ALP32047.1; 275 aa, - strand): CycG. predicted role: biosynthetic, additional; domain order PKS_KS(Hybrid-KS)
- cycH (ALP32048.1; 442 aa, - strand): CycH
- cycI (ALP32049.1; 533 aa, - strand): CycI. predicted role: biosynthetic, additional; domain order Aminotran_3
- cycJ (ALP32050.1; 131 aa, + strand): CycJ
- cycK (ALP32051.1; 395 aa, - strand): CycK. predicted role: biosynthetic, additional; domains Acyl-CoA_dh_N, Acyl-CoA_dh_1
- cycL (ALP32052.1; 174 aa, + strand): CycL. predicted role: biosynthetic, additional
- cycM (ALP32053.1; 155 aa, - strand): CycM
- cycN (ALP32054.1; 320 aa, - strand): CycN
- cycO (ALP32055.1; 263 aa, - strand): CycO. predicted role: regulatory
- cycP (ALP32056.1; 214 aa, + strand): CycP
- cycQ (ALP32057.1; 420 aa, - strand): CycQ

References: PMID 26473429

This cluster makes cyclizidine (MIBiG BGC0001293).

Compounds
- cyclizidine: C17H25NO3, 291.1834 Da; SMILES [H][C@]12[C@@H]3O[C@@H]3CCN1[C@@H](\C=C(/C)\C=C\C1CC1)[C@H](O)[C@@]2(C)O; bioactivity: cytotoxic; database ids npatlas:NPA06699, pubchem:101788223